NMUR1-mediated signaling via G-alpha-i (inhibiting adenylate cyclase) following NMU-25 (Human) inflammatory response (Human)
Organism: Homo sapiens
Type: Gene Ontology causal activity model
Gene products: ADCY6, GNAI1, NMU, NMUR1

Activities in causal order:
1. neuropeptide activity, enabled by NMU [PMID 15331768, PMID 35440625]
   input: NMUR1 [PMID 15331768]
   occurs in: extracellular region [PMID 12135370]
   part of: neuropeptide signaling pathway [PMID 15331768]
   directly positively regulates (+) step 2 (NMUR1 neuropeptide receptor activity) [PMID 15331768]

2. neuropeptide receptor activity, enabled by NMUR1 [PMID 15331768]
   input: GNAI1 [PMID 15331768, PMID 38710677]
   occurs in: plasma membrane [PMID 15331768]
   part of: adenylate cyclase-inhibiting G protein-coupled receptor signaling pathway (part of neuropeptide signaling pathway) [PMID 15331768]
   directly positively regulates (+) step 3 (GNAI1 G protein activity) [PMID 15331768]

3. G protein activity, enabled by GNAI1 [PMID 15331768]
   occurs in: cytoplasmic side of plasma membrane [PMID 12135370]
   part of: adenylate cyclase-inhibiting G protein-coupled receptor signaling pathway (part of neuropeptide signaling pathway) [PMID 15331768]
   directly negatively regulates (-) step 4 (ADCY6 adenylate cyclase activity) [PMID 15331768]

4. adenylate cyclase activity, enabled by ADCY6 [PMID 17916776, PMID 23842570]
   output: 3',5'-cyclic AMP [PMID 17916776]
   part of: adenylate cyclase-inhibiting G protein-coupled receptor signaling pathway [GO_REF:0000024]